MNXR145949: Phosphofructokinase (s7p)

Reaction: H(+) (MNXM1) + ADP (MNXM40333) + D-sedoheptulose 1,7-bisphosphate (MNXM507505) = ATP (MNXM3) + D-sedoheptulose 7-phosphate (MNXM733314)
Mass and charge balanced.
EC numbers: 2.7.1; 2.7.1.11 (6-phosphofructokinase)

The same reaction in each source database:
- BiGG PFK_3 (Phosphofructokinase (s7p)): ADP C10H12N5O10P2 + H+ + Sedoheptulose 1,7-bisphosphate = ATP C10H12N5O13P3 + Sedoheptulose 7-phosphate
- BiGG PFK_4 (Phosphofructokinase (s7p)): ADP C10H12N5O10P2 + Sedoheptulose 1,7-bisphosphate = ATP C10H12N5O13P3 + Sedoheptulose 7-phosphate
- BiGG r0408 (ATP:Sedoheptulose 7-phosphate 1-phosphotransferase): ADP C10H12N5O10P2 + H+ + Sedoheptulose 1,7-bisphosphate(4-) = ATP C10H12N5O13P3 + Sedoheptulose 7-phosphate
- KEGG R01843 (ATP:sedoheptulose 7-phosphate 1-phosphotransferase): ATP + Sedoheptulose 7-phosphate <=> ADP + Sedoheptulose 1,7-bisphosphate
- MetaCyc RXN0-6541: D-sedoheptulose 7-phosphate + ATP => D-sedoheptulose 1,7-bisphosphate + ADP + H+
- Rhea 31443: D-sedoheptulose 7-phosphate + ATP = D-sedoheptulose 1,7-bisphosphate + ADP + H(+)
- SABIO-RK 41: ATP + Sedoheptulose 7-phosphate = ADP + Sedoheptulose 1,7-bisphosphate
- ModelSEED rxn01343 (ATP:Sedoheptulose 7-phosphate 1-phosphotransferase; Phosphofructokinase 1; R01843): ATP + Sedoheptulose7-phosphate = ADP + H+ + Sedoheptulose 1,7-bisphosphate
- VMH PFK_3: ATP + Sedoheptulose 7-phosphate => h + ADP + Sedoheptulose 1,7-bisphosphate
- VMH r0408: ATP + Sedoheptulose 7-phosphate => h + ADP + sedoheptulose 1,7-bisphosphate(4-)
